Transport systems of one family in the Transporter Classification Database (Putative transport proteins).

The Uncharacterized protein of 172 aas and 4 TMSs
  Example: UP of Calothrix elsteri
  Protein: KIV83488.1 - hypothetical protein PV11_05509 - Exophiala sideris - 4 TMS

Uncharacterized protein of 152 aas and 4 TMSs.
  Example: UP of Serendipita vermifera (Sebacina vermifera)
  Protein: KIM22462.1 - hypothetical protein M408DRAFT_322953 - Serendipita vermifera MAFF 305830 - 4 TMS

Uncharacterized protein of 144 aas and 4 TMSs in a 3 + 1 TMS arrangement.
  Example: UP of Pseudoalteromonas rubra
  Protein: WP_058798663.1 - hypothetical protein - Pseudoalteromonas rubra - 4 TMS

Uncharacterized protein of 146 aas and 4 TMSs in a 3 + 1 TMS arrangement.
  Example: UP of Chrysiogenales bacterium (marine sediment metagenome)
  Protein: TFH41030.1 - hypothetical protein E4G96_06380 - Chrysiogenales bacterium - 4 TMS

Uncharacterized protein of 145 aas and 4 TMSs in a 3 + 1 TMS arrangement
  Example: UP of Mycolicibacter longobardus
  Protein: WP_085266895.1 - hydrogenase - Mycolicibacter longobardus - 4 TMS

Uncharacterized protein of 141 aas and 4 equally spaced TMSs
  Example: UP of Deltaproteobacteria bacterium (soil metagenome)
  Protein: TMB54080.1 - hypothetical protein E6J56_11955 - Deltaproteobacteria bacterium - 4 TMS

Uncharacterized protein of 141 aas and 4 TMSs.
  Example: UP of Candidatus Rokubacteria bacterium (soil metagenome)
  Protein: PYM21970.1 - hypothetical protein DMD78_16105 - Candidatus Rokubacteria bacterium - 4 TMS

Uncharacterized protein of 148 aas and 4 TMSs
  Example: UP of Zhongshania aliphaticivorans
  Protein: WP_159266891.1 - hypothetical protein - Zhongshania aliphaticivorans - 4 TMS

Uncharacterized protein of 86 aas and 2 TMSs. This sequence is similar to TMSs 3 and 4 of a 4 TMS member and could be a fragment.
  Example: UP of Mycobacterium tuberculosis
  Protein: AFE14211.1 - hydroxylaminobenzene mutase HAB - Mycobacterium tuberculosis RGTB423 - 2 TMS

Uncharacterized protein of 177 aas and 5 TMSs
  Example: UP of Polynucleobacter asymbioticus
  Protein: WP_071467164.1 - hypothetical protein - Polynucleobacter asymbioticus - 5 TMS

Uncharacterized protein of 83 aas and 2 TMSs
  Example: UP of Solemya velum gill symbiont
  Protein: OOZ63835.1 - hypothetical protein BOW45_08725 - Solemya velum gill symbiont - 2 TMS

Uncharacterized protein of 93 aas and 2 TMSs, corresponding to TMSs 1 - 2 in the $ TMS proteins
  Example: UP of Stanieria sp.
  Protein: WP_096384045.1 - hypothetical protein - Stanieria sp. NIES-3757 - 2 TMS

Name of this entry: The Small 4 TMS Protein (S4P) Family (TC 9.B.361).